Category: Kupffer cells
Organism: Homo sapiens
Source: PanglaoDB, cell type

Members (49):
- ADGRE1, C1QA, C1QB, C1QC, CCR5, CD14, CD163, CD38, CHIT1, CLEC1B, CLEC4E, CLEC4F, CLEC4G, CSF1R, DNASE1L3, FOLR2, FTL, G6PD, GPIHBP1, HFE, IL1B, IRF7, LYZ, MARCO, MMP13, MNDA, MPO, MSR1, NR2F6, O70165, OSM, PLTP, PPARA, PPARD, PROK2, Q91ZE5, Q920G3, SLC11A1, SLC15A3, SLC40A1, SPIC, STARD5, TIMD4, TLR4, TLR9, TNF, TREM1, VDR, VSIG4